Peptidoglycan biosynthesis in Escherichia coli O7:K1 (strain IAI39 / ExPEC)

Class: Cell wall biogenesis

Member: Phospho-N-acetylmuramoyl-pentapeptide-transferase, gene mraY (ECIAI39_0090), UniProt B7NHJ3, EC 2.7.8.13
  UDP-N-acetyl-alpha-D-muramoyl-L-alanyl-gamma-D-glutamyl-meso-2,6-diaminopimeloyl-D-alanyl-D-alanine + di-trans,octa-cis-undecaprenyl phosphate = di-trans,octa-cis-undecaprenyl diphospho-N-acetyl-alpha-D-muramoyl-L-alanyl-D-glutamyl-meso-2,6-diaminopimeloyl-D-alanyl-D-alanine + UMP [RHEA:28386]
  Cofactors: Mg(2+)
  Location: Cell inner membrane; Multi-pass membrane protein
  Function: Catalyzes the initial step of the lipid cycle reactions in the biosynthesis of the cell wall peptidoglycan: transfers peptidoglycan precursor phospho-MurNAc-pentapeptide from UDP-MurNAc-pentapeptide onto the lipid carrier undecaprenyl phosphate, yielding undecaprenyl-pyrophosphoryl-MurNAc-pentapeptide, known as lipid I.
  Evidence for the pathway: by sequence model
Member: Biosynthetic peptidoglycan transglycosylase, gene mtgA (ECIAI39_3703), UniProt B7NKS5, EC 2.4.99.28
  [GlcNAc-(1->4)-Mur2Ac(oyl-L-Ala-gamma-D-Glu-L-Lys-D-Ala-D-Ala)](n)-di-trans,octa-cis-undecaprenyl diphosphate + beta-D-GlcNAc-(1->4)-Mur2Ac(oyl-L-Ala-gamma-D-Glu-L-Lys-D-Ala-D-Ala)-di-trans,octa-cis-undecaprenyl diphosphate = [GlcNAc-(1->4)-Mur2Ac(oyl-L-Ala-gamma-D-Glu-L-Lys-D-Ala-D-Ala)](n+1)-di-trans,octa-cis-undecaprenyl diphosphate + di-trans,octa-cis-undecaprenyl diphosphate + H(+) [RHEA:23708]
  Location: Cell inner membrane; Single-pass membrane protein
  Evidence for the pathway: by sequence model
Member: UDP-N-acetylglucosamine 1-carboxyvinyltransferase, gene murA (ECIAI39_3684), UniProt B7NKQ6, EC 2.5.1.7
  phosphoenolpyruvate + UDP-N-acetyl-alpha-D-glucosamine = UDP-N-acetyl-3-O-(1-carboxyvinyl)-alpha-D-glucosamine + phosphate [RHEA:18681]
  Location: Cytoplasm
  Evidence for the pathway: by sequence model
Member: UDP-N-acetylmuramate--L-alanine ligase, gene murC (ECIAI39_0094), UniProt B7NHJ7, EC 6.3.2.8
  UDP-N-acetyl-alpha-D-muramate + L-alanine + ATP = UDP-N-acetyl-alpha-D-muramoyl-L-alanine + ADP + phosphate + H(+) [RHEA:23372]
  Location: Cytoplasm
  Function: Cell wall formation.
  Evidence for the pathway: by sequence model
Member: UDP-N-acetylglucosamine--N-acetylmuramyl-(pentapeptide) pyrophosphoryl-undecaprenol N-acetylglucosamine transferase, gene murG (ECIAI39_0093), UniProt B7NHJ6, EC 2.4.1.227
  di-trans,octa-cis-undecaprenyl diphospho-N-acetyl-alpha-D-muramoyl-L-alanyl-D-glutamyl-meso-2,6-diaminopimeloyl-D-alanyl-D-alanine + UDP-N-acetyl-alpha-D-glucosamine = di-trans,octa-cis-undecaprenyl diphospho-[N-acetyl-alpha-D-glucosaminyl-(1->4)]-N-acetyl-alpha-D-muramoyl-L-alanyl-D-glutamyl-meso-2,6-diaminopimeloyl-D-alanyl-D-alanine + UDP + H(+) [RHEA:31227]
  Location: Cell inner membrane; Peripheral membrane protein; Cytoplasmic side
  Function: Cell wall formation. Catalyzes the transfer of a GlcNAc subunit on undecaprenyl-pyrophosphoryl-MurNAc-pentapeptide (lipid intermediate I) to form undecaprenyl-pyrophosphoryl-MurNAc-(pentapeptide)GlcNAc (lipid intermediate II).
  Evidence for the pathway: by sequence model
Member: Glutamate racemase, gene murI (ECIAI39_3022), UniProt B7NU33, EC 5.1.1.3
  L-glutamate = D-glutamate [RHEA:12813]
  Function: Provides the (R)-glutamate required for cell wall biosynthesis.
  Evidence for the pathway: by sequence model
